Adamts5 (MGI:MGI:1346321)
GO-CAM causal activity model. Organism: Mus musculus.

Annotated activities:
- Adamts5 has extracellular matrix binding [direct assay: PMID 24220035]
- Adamts5 has heparin binding [direct assay: PMID 24220035]
- Adamts5 has metallopeptidase activity [sequence orthology: PMID 10438522]
- Adamts5 acts causally upstream of or within defense response to bacterium [genetic interaction: PMID 23684986]
Other statements:
- Adamts5 (located in extracellular region) [direct assay: PMID 24220035]